Organism: Homo sapiens

Complexes listed under this subunit:
- [this subunit] x2 [PDB; PDB:5b6n, PDB:1prx, PDB:5b6m]

Subunit: PRDX6